Reaction: amorpha-4,11-diene,[reduced NADPH---hemoprotein reductase]:oxygen oxidoreductase (12-hydroxylating)
KEGG reaction R10023

Equation
Amorpha-4,11-diene + Oxygen + [Reduced NADPH---hemoprotein reductase] <=> Artemisinic alcohol + [Oxidized NADPH---hemoprotein reductase] + H2O

Compounds
- H2O (C00001, H2O)
- Oxygen (C00007, O2)
- [Reduced NADPH---hemoprotein reductase] (C03024)
- [Oxidized NADPH---hemoprotein reductase] (C03161)
- Amorpha-4,11-diene (C16028, C15H24)
- Artemisinic alcohol (C20307, C15H24O)

Substrate-product pairs
- Amorpha-4,11-diene / Artemisinic alcohol (RC01137)

Enzymes
- amorpha-4,11-diene 12-monooxygenase (EC 1.14.14.114)
- Transferred to 1.14.14.114 (EC 1.14.13.158)

Comment
- the first step of three-step reaction (see R10026, R10023+R10024+R10025)

Cross-references
- RHEA: 33006
